Organism: Pseudomonas syringae pv. tomato (strain ATCC BAA-871 / DC3000)

Member: Anhydro-N-acetylmuramic acid kinase, gene anmK (PSPTO_0606), UniProt Q889Z1, EC 2.7.1.170
  1,6-anhydro-N-acetyl-beta-muramate + ATP + H2O = N-acetyl-D-muramate 6-phosphate + ADP + H(+) [RHEA:24952]
  Evidence for the pathway: by sequence model

Pathway: peptidoglycan recycling (cell wall biogenesis) in Pseudomonas syringae pv. tomato (strain ATCC BAA-871 / DC3000).
